picolinic acid
Mus musculus, Comparative Toxicogenomics Database, MeSH C030614

Picolinic acid affects the localization of protein:
- Cd36 (PMID 20721637)
- Slc2a4 (PMID 16339278)
- Srebf1 (PMID 16870493)

Picolinic acid results in decreased expression of protein:
- Abca1 (PMID 16870493)

Picolinic acid results in decreased secretion of protein:
- Retn (PMID 19298540)

Interactions in context:
- ferrous sulfate inhibits the reaction [picolinic acid inhibits the reaction [Tetrachlorodibenzodioxin results in increased expression of CYP1A1 mRNA]] (PMID 10799651)
- picolinic acid inhibits the reaction [Tetrachlorodibenzodioxin results in increased expression of CYP1A1 mRNA] (PMID 10799651, 10823667)
- [Glucose co-treated with picolinic acid] affects the localization of SLC2A4 protein (PMID 16870493)
